# LSM1-7-PAT1 complex, variant LSM1A-LSM3B-LSM6A-PAT1H2
Organism: Arabidopsis thaliana
Complex Portal accession: CPX-1401
Assembly: Heterooctamer

A cytoplasmic complex essential for P-body formation and deadenylation-dependent decapping of mRNA thereby regulating mRNA decay and subsequent degradation by the 5-to-3-prime pathway. Loss of LMS1 subunits leads to a range of severe developmental abnormalities.

Properties: Based on data from mammalian and yeast orthologues the LSM1-7 ring forms first and subsequently binds Pat1 and the relevant mRNA. Arabidopsis has 2 loci for LSM1, LSM3 & LSM6 each and 3 for PAT1 resulting in a large range of variants.

Gene Ontology: P-body (GO:0000932); mRNA binding (GO:0003729); deadenylation-dependent decapping of nuclear-transcribed mRNA (GO:0000290); Lsm1-7-Pat1 complex (GO:1990726)

Components:
LSM4 (Sm-like protein LSM4, UniProt F4K4E3), 1 copy
LSM2 (Sm-like protein LSM2, UniProt Q1H595), 1 copy
LSM1A (Sm-like protein LSM1A, UniProt Q945P8), 1 copy
PAT1H2 (Protein PAT1 homolog 2, UniProt Q94C98), 1 copy
LSM3B (Sm-like protein LSM3B, UniProt Q9C6K5), 1 copy
LSM5 (Sm-like protein LSM5, UniProt Q9FKB0), 1 copy
LSM6A (Sm-like protein LSM6A, UniProt Q9M1Z3), 1 copy
LSM7 (Sm-like protein LSM7, UniProt Q9SI54), 1 copy

Evidence: biological system reconstruction evidence based on inference from background scientific knowledge used in manual assertion (ECO:0005547)
References: PMID 25603932, PMID 23620288, PMID 23221597